Candidate Homo sapiens genes, from OCR of the figure and alias matching: CLK2, DYRK1A, APC, GSK3B, FOXO1, SIRT1, RHOA, PRG4

Caption: Tackling Wnt signaling by the Wnt inhibitor SM04690. The Wnt signaling pathway plays an essential role in cartilage homeostasis by modulating the chondrocyte phenotype in various ways, depending on the Wnt protein and accordingly on the subsequent canonical or non-canonical signaling pathways. Inhibition of the Wnt signaling, e.g., by SM04690, represents a potential therapeutic option in OA. Please see the main text for further details
Paper: Emerging concepts and challenges in the development of disease-modifying osteoarthritis drugs – a more refined perspective. Zsuzsa Jenei-Lanzl, et al. Arch Pharm Res. 2025 Jun 28;48(6). PMC12241195, F5
Pathway figure: Tackling Wnt signaling by the Wnt inhibitor SM04690
